superpathway of thiamine diphosphate biosynthesis I

Organism: Escherichia coli K-12 MG1655
Source: EcoCyc 27.1

Identifier: THISYN-PWY
Synonyms: superpathway of thiamine diphosphate biosynthesis (E .coli); superpathway of vitamin B1 biosynthesis (E .coli)
Pathway class: Thiamin Biosynthesis
Sub-pathways: 4-amino-2-methyl-5-diphosphomethylpyrimidine biosynthesis I; thiamine diphosphate biosynthesis I (E. coli); thiazole component of thiamine diphosphate biosynthesis I
Linked pathways: 5-amino-1-(5-phospho-β-D-ribosyl)imidazole -> 5-aminoimidazole ribonucleotide biosynthesis II; thiamine -> thiamine ABC transporter
Evidence: experimental
References: PMID 19490098

Summary:
General Background

Thiamine diphosphate, also known as vitamin B1, is known to play a fundamental role in energy metabolism. It is an essential cofactor for a variety of enzymes such as transketolase, pyruvate dehydrogenase, pyruvate decarboxylase, and α-ketoglutarate dehydrogenase [PMID 15326535]. Its discovery followed from the original early research on the anti-beriberi factor found in rice bran. Beriberi, a neurological disease, was particularly prevalent in Asia, where the refining of rice resulted in the removal of the thiamine-containing husk [PMID 8710215]. Thiamine is synthesized de novo by microorganisms, plants and some lower eukaryotes (e.g. Plasmodium), but not by higher eukaryotes, which must obtain it through their diet.

About This Pathway

The thiamine biosynthesis pathway illustrated here has been most extensively studied in Escherichia coli and Salmonella enterica. There are several differences between the pathways employed by Bacillus subtilis and by Escherichia coli (see superpathway of thiamine diphosphate biosynthesis II). 

Thiamine biosynthesis in bacteria is composed of the separate formation of the pyrimidine and thiazole moieties, which are subsequently coupled to form thiamine phosphate. A final phosphorylation reaction yields the biologically active form, thiamine diphosphate. 

Although much progress has been made in elucidating the thiamin biosynthetic pathway, not all of the reactions have been thoroughly characterized. 

The biosynthesis of the thiazole moiety is complex and in Escherichia coli involves six proteins, the products of the thiS, thiF, thiG, thiH, thiI, and iscS genes. 

The process begins when IscS, a protein that is also involved in the biosynthesis of iron-sulfur clusters, catalyzes the transfer of a sulfur atom from cysteine to a ThiI sulfur-carrier protein, generating a an S-sulfanyl-[ThiI sulfur-carrier protein]. In a parallel route, a ThiF protein catalyzes a two-step process: First, the activation of a ThiS sulfur-carrier protein by adenylation of its carboxy terminus, generating a carboxy-adenylated-[ThiS sulfur-carrier protein], and second, the subsequent exchange of the adenylate with the ThiI persulfide, generating a ThiS-ThiI acyl-disulfide. The next step is a disulfide interchange, where a ThiF sulfur-carrier protein replaces the ThiI moiety, resulting in a ThiS-ThiF acyl-disulfide.

This dual-protein disulfide finally acts as the sulfur donor for thiazole formation, in a reaction that also involves 1-deoxy-D-xylulose 5-phosphate and 2-iminoacetate, and is catalyzed by the 1-deoxy-D-xylulose 5-phosphate:thiol sulfurtransferase protein. 2-iminoacetate is formed in Escherichia coli from L-tyrosine by 2-iminoacetate synthase (ThiH), which forms a complex with 1-deoxy-D-xylulose 5-phosphate:thiol sulfurtransferase [PMID 9632726, 11438688, 16388576].

The biosynthesis of the pyrimidine moiety of thiamin is not simple either. Starting with 5-amino-1-(5-phospho-β-D-ribosyl)imidazole, an intermediate in purine biosynthesis, two enzymatic steps, catalyzed by phosphomethylpyrimidine synthase and ThiD, produce 4-amino-2-methyl-5-(diphosphomethyl)pyrimidine. The first of these reactions is one of the most complex rearrangement reactions known.

Finally, the two moieties are condensed together by thiamine phosphate synthase, and phosphorylated to the final form, thiamine diphosphate, by thiamine monophosphate kinase.

Thiamine and its thiazole and pyrimidine intermediates are stable under physiological conditions and are salvaged from the environment by organisms for producing thiamine. Studies with different Escherichia coli mutants demonstrated that cocultures of ΔthiC-ΔthiE and ΔthiC-ΔthiG (but not ΔthiE-ΔthiG) mutants are able to grow in a thiamine-deficient medium [PMID 35357164].

[PMID 10382260, 9632726, 10082383, 10082377]

Reactions in order:
[thiazole component of thiamine diphosphate biosynthesis I]
1. a ThiI sulfur-carrier protein + L-cysteine => an S-sulfanyl-[ThiI sulfur-carrier protein] + L-alanine (EC 2.8.1.7; RXN-9787)
   enzyme: cysteine:[Thil sulfur-protein cysteine] sulfurtransferase, encoded by iscS (b2530); evidence: experimental, PMID 10781607
2. a ThiS sulfur-carrier protein + ATP + H+ => a carboxy-adenylated-[ThiS sulfur-carrier protein] + diphosphate (EC 2.7.7.73; RXN-9789)
   enzyme: sulfur carrier protein ThiS adenylyltransferase, encoded by thiF (b3992); cofactors: Mg2+; evidence: experimental, PMID 9632726, 15896804
3. an S-sulfanyl-[ThiI sulfur-carrier protein] + a carboxy-adenylated-[ThiS sulfur-carrier protein] + 2 reduced ferredoxin => a ThiS persulfide + a ThiI sulfur-carrier protein + AMP + 2 oxidized ferredoxin (EC 2.8.1; RXN-9788)
   enzyme: carboxy-adenylated-[ThiS sulfur-carrier-protein] sulfurtransferase, encoded by thiI (b0423); evidence: experimental, PMID 9632726, 10781607. Note: Although the reaction shown above contains a ferredoxin as the reductant, no particular physiological reductant has been identified for the E. coli enzyme.  In vitro in a mixture containing ThiF, ThiS and IcsS proteins as well as ATP and cysteine, addition of ThiI increases thiocarboxy-ThiS formation 7-fold [PMID 10781607].
   follows step 1
4. S-adenosyl-L-methionine + L-tyrosine + NADPH => 2-iminoacetate + 4-methylphenol + 5'-deoxyadenosine + L-methionine + NADP+ + H+ (EC 4.1.99.19; RXN-11319)
   enzyme: 2-iminoacetate synthase, encoded by thiH (b3990); inhibited by glyoxylate; evidence: experimental, PMID 19923213
5. pyruvate + D-glyceraldehyde 3-phosphate + H+ => CO2 + 1-deoxy-D-xylulose 5-phosphate (EC 2.2.1.7; DXS-RXN)
   enzyme: 1-deoxy-D-xylulose-5-phosphate synthase, encoded by dxs (b0420); cofactors: thiamine diphosphate; inhibited by fluoropyruvate (competitive), methyl-acetylphosphonate (competitive); Km D-glyceraldehyde 3-phosphate 28 µM, pyruvate 48.7 µM, D-glyceraldehyde 3-phosphate 23.5 µM, pyruvate 2900 µM, pyruvate 1100 µM, D-glyceraldehyde 3-phosphate 226 µM, D-glyceraldehyde 3-phosphate 240 µM, pyruvate 96 µM; kcat D-glyceraldehyde 3-phosphate 1.7 /s, pyruvate 2.56 /s, pyruvate 4.1 /s; evidence: experimental, PMID 12597635, 9371765, 10648511, 9482846, 11520037, 21878632, 23824585. Note: The kinetic constants vary under different buffer conditions [PMID 19778006, 21878632].  The thiamine diphosphate analog 2'-methoxythiamin diphosphate (MeOThDP) can support low levels of enzymatic activity in place of ThDP [PMID 26813608].
6. 1-deoxy-D-xylulose 5-phosphate + 2-iminoacetate + a ThiS persulfide => 2-[(2R,5Z)-2-carboxy-4-methylthiazol-5(2H)-ylidene]ethyl phosphate + 2 H2O + a ThiS sulfur-carrier protein (EC 2.8.1.10; THIAZOLSYN2-RXN)
   enzyme: 1-deoxy-D-xylulose 5-phosphate:thiol sulfurtransferase, encoded by thiG (b3991); evidence: experimental, PMID 14757766, 17403671
   follows step 3, 4
[4-amino-2-methyl-5-diphosphomethylpyrimidine biosynthesis I]
7. S-adenosyl-L-methionine + 5-amino-1-(5-phospho-β-D-ribosyl)imidazole => 4-amino-2-methyl-5-(phosphooxymethyl)pyrimidine + 5'-deoxyadenosine + L-methionine + formate + carbon monoxide + 3 H+ (EC 4.1.99.17; PYRIMSYN1-RXN)
   enzyme: phosphomethylpyrimidine synthase, encoded by thiC (b3994); cofactors: S-adenosyl-L-methionine, NAD(P)H, NADPH, NADH; evidence: experimental, PMID 15326535
8. 4-amino-2-methyl-5-(phosphooxymethyl)pyrimidine + ATP => 4-amino-2-methyl-5-(diphosphomethyl)pyrimidine + ADP (EC 2.7.4.7; PYRIMSYN3-RXN)
   enzyme: phosphomethylpyrimidine kinase, encoded by thiD (b2103); Km 4-amino-2-methyl-5-(phosphooxymethyl)pyrimidine 23.3 µM, ATP 193 µM; kcat ATP 0.07 /s; evidence: experimental, PMID 10075431
[thiamine diphosphate biosynthesis I (E. coli)]
9. 2-[(2R,5Z)-2-carboxy-4-methylthiazol-5(2H)-ylidene]ethyl phosphate + 4-amino-2-methyl-5-(diphosphomethyl)pyrimidine + 2 H+ => thiamine phosphate + CO2 + diphosphate (EC 2.5.1.3; RXN-12611)
   enzyme: thiamine phosphate synthase, encoded by thiE (b3993); evidence: experimental
10. thiamine phosphate + ATP => thiamine diphosphate + ADP (EC 2.7.4.16; THI-P-KIN-RXN)
   enzyme: thiamine monophosphate kinase, encoded by thiL (b0417); cofactors: Mg2+; activated by K+, Rb+ (allosteric), ammonium; inhibited by ADP, N-ethylmaleimide, diphosphate, AMP (noncompetitive), pyrithiamine phosphate (competitive), p-chloromercuribenzoate, EDTA; Km ATP 270 µM, thiamine phosphate 11 µM; evidence: experimental, PMID 6284709, 4567662

Genes (12): iscS, thiF, thiI, thiH, dxs, thiG, thiC, thiD, thiE, thiL, fdx, thiS
